MNXR161110: Phospholipid: diacylglycerol acyltransferase (20:5(5Z,8Z,11Z,14Z,17Z)/20:5(5Z,8Z,11Z,14Z,17Z)/22:6(4Z,7Z,10Z,13Z,16Z,19Z))

Reaction: 1,2-Diacyl-sn-glycerol(20:5(5Z,8Z,11Z,14Z,17Z)/20:5(5Z,8Z,11Z,14Z,17Z)) + Phosphatidylethanolamine(18:0/22:6(4Z,7Z,10Z,13Z,16Z,19Z)) = Triacylglycerol (20:5(5Z,8Z,11Z,14Z,17Z)/20:5(5Z,8Z,11Z,14Z,17Z)/22:6(4Z,7Z,10Z,13Z,16Z,19Z)) + 1-octadecanoyl-sn-glycero-3-phosphoethanolamine
Not balanced or not checked.
Compounds:
- 1,2-Diacyl-sn-glycerol(20:5(5Z,8Z,11Z,14Z,17Z)/20:5(5Z,8Z,11Z,14Z,17Z)) (MNXM1091561; biggM:12dgr205n3)
- Phosphatidylethanolamine(18:0/22:6(4Z,7Z,10Z,13Z,16Z,19Z)) (MNXM1093874; biggM:pe180226n3)
- Triacylglycerol (20:5(5Z,8Z,11Z,14Z,17Z)/20:5(5Z,8Z,11Z,14Z,17Z)/22:6(4Z,7Z,10Z,13Z,16Z,19Z)) (MNXM1094233; biggM:tag205n3205n3226n3)
- 1-octadecanoyl-sn-glycero-3-phosphoethanolamine (MNXM722840; chebi:75036), C23H48NO7P, charge 0, SMILES CCCCCCCCCCCCCCCCCC(=O)OC[C@@H](O)COP(=O)([O-])OCC[NH3+]

The same reaction in each source database:
- BiGG PLDAGAT_EPA_EPA_DHA_PE_12_c (Phospholipid: diacylglycerol acyltransferase (20:5(5Z,8Z,11Z,14Z,17Z)/20:5(5Z,8Z,11Z,14Z,17Z)/22:6(4Z,7Z,10Z,13Z,16Z,19Z))): 1-Acyl-sn-glycero-3-phosphoethanolamine (n-C18:0) + Triacylglycerol (20:5(5Z,8Z,11Z,14Z,17Z)/20:5(5Z,8Z,11Z,14Z,17Z)/22:6(4Z,7Z,10Z,13Z,16Z,19Z)) = 1,2-Diacyl-sn-glycerol(20:5(5Z,8Z,11Z,14Z,17Z)/20:5(5Z,8Z,11Z,14Z,17Z)) + Phosphatidylethanolamine(18:0/22:6(4Z,7Z,10Z,13Z,16Z,19Z))
